# Myeloperoxidase (MPO, UniProt P05164)

Organism: Homo sapiens
Cofactors: 2 Calcium, 2 Heme
EC: 1.11.2.2
Copies in the complex: 2

## Reactions catalysed
Etoposide catechol + NAD => Etoposide ortho-quinone + NADH
Isoniazid + Hydrogen peroxide => Isonicotinoyl radical + 2 Water + Diimine

## Function
Part of the host defense system of polymorphonuclear leukocytes. It is responsible for microbicidal activity against a wide range of organisms. In the stimulated PMN, MPO catalyzes the production of hypohalous acids, primarily hypochlorous acid in physiologic situations, and other toxic intermediates that greatly enhance PMN microbicidal activity.